Reaction: isotrichodiol (MNXM163830) + an oxidized flavin (MNXM729100) + H2O (WATER) = 12,13-epoxy-9,10-trichoene-2-ol (MNXM164052) + a reduced flavin (MNXM728238) + O2 (MNXM735438)
Not balanced or not checked.

The same reaction in each source database:
- MetaCyc: 12,13-epoxy-9,10-trichoene-2-ol + a reduced [NADPH-hemoprotein reductase] + dioxygen => isotrichodiol + an oxidized [NADPH-hemoprotein reductase] + H2O

Names: 12,13-epoxi-9,10-trichoene-2-ol 11-hydroxylase
EC numbers: 1.14.14
Source identifiers: MetaCyc RXN-17031
MetaNetX MNXR120596
